Organism: Homo sapiens
Assembly: Heterotrimer

Components:
- SCN1B (Sodium channel regulatory subunit beta-1, UniProt Q07699), 1 copy
- SCN4B (Sodium channel regulatory subunit beta-4, UniProt Q8IWT1), 1 copy
- SCN8A (Sodium channel protein type 8 subunit alpha, UniProt Q9UQD0), 1 copy

Disease: A disorder characterized by markedly delayed cognitive and motor development, attention deficit disorder, and cerebellar ataxia. Features include bilateral esophoria, strabismatic amblyopia, unsustained gaze evoked nystagmus on horizontal gaze, ataxic gait, dysmetria in the upper limbs and dysarthria, with normal strength, tone, and reflexes [MONDO:0013680].; A form of epilepsy characterized by frequent tonic seizures or spasms beginning in infancy with a specific EEG finding of suppression-burst patterns, characterized by high-voltage bursts alternating with almost flat suppression phases. Patients may progress to West syndrome, which is characterized by tonic spasms with clustering, arrest of psychomotor development, and hypsarrhythmia on EEG. DEE13 is a severe form consisting of early-onset seizures, features of autism, intellectual disability, ataxia, and sudden unexplained death in epilepsy.[MONDO:0100062].; A rare, genetic movement disorder characterized by autosomal dominant, adult-onset, slowly progressive, multifocal, cortical myoclonus. Patients present somatosensory-evoked, brief, jerky, involuntary movements in the face, arms and legs, associated in most of cases with sustained, multiple, sudden falls without loss of consciousness. Seizures or other neurological deficits, aside from mild cerebellar ataxia late in the course of the illness, are absent [MONDO:0013981].
Rhea reactions: RHEA:34963
Reactome: R-HSA-443632
PDB structures: 8FHD
EMDB maps: EMD-29082
Evidence: biological system reconstruction evidence based on paralogy evidence used in manual assertion (ECO:0005546)
References: PMID 22473783, PMID 22992729, PMID 36823201

Complex: Nav1.6 voltage-gated sodium channel complex, SCN1B-SCN4B variant
Complex Portal accession: CPX-8674

Voltage-gated sodium (Nav) channel required for the initiation and transmission of electrical impulses and carries Na+ inward across an excitable membrane. SNCA8 channels are found primarily in the central nervous system.

Properties: The heterotrimeric channel consists of a single pore-forming alpha subunit, a non-covalently linked beta1 or beta3 subunit, and a covalently disulfide-linked beta2 or beta4 subunit. The alpha-subunit has 24 transmembrane segments organized into four domains, each of which contains 6 segments (S1-S6). The first four segments (S1-S4) of each domain form the voltage-sensor domain, and S5, S6 and the pore-loop between them form the central pore through which Na+ ions travel down their electrochemical gradient..The intracellular ends of the four pore-lining S6 helices form an activation gate at the intracellular surface of the membrane whilst the loop connecting domains III and IV forms an inactivation gate.

Gene Ontology: voltage-gated sodium channel complex (GO:0001518); membrane depolarization during action potential (GO:0086010); voltage-gated sodium channel activity (GO:0005248)